DTTP biosynthesis in Mycobacterium sp. (strain MCS)

Class: Pyrimidine metabolism

Member: Thymidylate synthase, gene thyA (Mmcs_2112), UniProt Q1BA64, EC 2.1.1.45
  dUMP + (6R)-5,10-methylene-5,6,7,8-tetrahydrofolate = 7,8-dihydrofolate + dTMP [RHEA:12104]
  Location: Cytoplasm
  Evidence for the pathway: by sequence model
Member: Flavin-dependent thymidylate synthase, gene thyX (Mmcs_2115), UniProt Q1BA61, EC 2.1.1.148
  dUMP + (6R)-5,10-methylene-5,6,7,8-tetrahydrofolate + NADPH + H(+) = dTMP + (6S)-5,6,7,8-tetrahydrofolate + NADP(+) [RHEA:29043]
  Cofactors: FAD
  Function: Catalyzes the reductive methylation of 2'-deoxyuridine-5'-monophosphate (dUMP) to 2'-deoxythymidine-5'-monophosphate (dTMP) while utilizing 5,10-methylenetetrahydrofolate (mTHF) as the methyl donor, and NADPH and FADH(2) as the reductant.
  Evidence for the pathway: by sequence model
